Pathway figure: Regulation of STAT3 signal transduction pathway
Paper: STAT3 in CD4+ T helper Cell differentiation and Inflammatory Diseases. Charles E. Egwuagu. Cytokine. ;47(3):149-156. PMC2733795, Figure 4
Possible Homo sapiens genes, matched automatically to the figure's text: STAT3, IL6R, SOCS1, SOCS3, PIAS3

Caption: Regulation of STAT3 signal transduction pathway. Cytokine binding induces receptor oligomerization that facilitate cross-phosphorylation and activation of the receptor-associated JAK kinases. Recruitment of STAT3 to activated gp130 receptors in response to cytokines result in their activation, dimerization and translocate into the nucleus to induce the expression of cytokine responsive genes including SOCS3 and to a lesser extent, SOCS1. The SOCS proteins inhibit or terminate JAK/STAT signals by binding to the activation loop tyrosine residues of JAKs and/or the tyrosine-phosphorylated cytokine receptors and target them for degradation by the proteosome. The STAT3 signal can also be attenuated by PIAS3, a member of the protein inhibitors of activated STATs (PIAS) family of proteins. PIAS3 binds selectively to activated STAT3 dimers and blocks their ability to bind DNA and activate transcription.
